MNXR116289: Acyl-homoserine-lactone acylase

Reaction: L-homoserine lactone + octanoate = N-octanoyl-L-Homoserine lactone + H2O
Mass and charge balanced.
Compounds:
- L-homoserine lactone (MNXM1834; chebi:58633), C4H8NO2, charge 1, SMILES [NH3+][C@H]1CCOC1=O
- octanoate (MNXM750; chebi:25646), C8H15O2, charge -1, SMILES CCCCCCCC(=O)[O-]
- N-octanoyl-L-Homoserine lactone (MNXM63306; chebi:195581), C12H21NO3, charge 0, SMILES CCCCCCCC(=O)N[C@H]1CCOC1=O
- H2O (WATER; mnx:WATER), H2O, charge 0, SMILES [H]O[H]
EC numbers: 3.5.1.97 (acyl-homoserine-lactone acylase)

The same reaction in each source database:
- MetaCyc RXN-10045 (Acyl-homoserine-lactone acylase): VAI-1-2 + H2O => L-homoserine lactone + octanoate
- ModelSEED rxn18177 (Acyl-homoserine-lactone acylase; RXN-10045.c): H2O + AI-1-2 (Vibrio fischeri) = 2-Aminobutan-4-olide + octanoate
- ModelSEED rxn48274 (Acyl-homoserine-lactone acylase): H2O + AI-1-2 (Vibrio fischeri) = octanoate + L-Homoserine lactone
